Curated chemical-gene interactions, Comparative Toxicogenomics Database
Organism: Bos taurus

The compound results in increased expression of protein:
- HSPA5, TP53 (PMID 31339623)

The compound results in decreased activity of protein:
- CFTR (PMID 15371258)

Compound: Brefeldin A (MeSH D020126)
